MSC-AS1 (Homo sapiens): relations recorded in Comparative Toxicogenomics Database

MSC-AS1 is affected by 4,4'-sulfonyldiphenol [PMID 31601247]; aflatoxin B1 [PMID 30157460]; aristolochic acid A [PMID 33212167]; benzo[a]pyrene [PMID 30157460]; benzo[e]pyrene [PMID 30157460]; cisplatin [PMID 27392435]; cyclosporin A [PMID 27989131]; doxorubicin [PMID 29803840]; fulvestrant [PMID 31601247]; methapyrilene [PMID 30157460]; sodium arsenite [PMID 34032870]; valproic acid [PMID 28001369, 29154799].